# SO1703 regulon

Organism: Shewanella sp ANA-3
Source: RegPrecise 3
Regulator type: Transcription factor
Regulation mode: repressor
Size: 4 genes in 1 operons
Method: comparative genomics reconstruction; positions are relative to the first gene's start codon

Regulated operons:
- SO1703-SO1705-SO1706-SO1707. Site: TATTCATCAGTAGATGAATT at -35 (score 6.5). Genes: SO1703 (Shewana3_2751): Transcriptional regulator, TetR family; SO1705 (Shewana3_2750): hypothetical HlyD family secretion protein; SO1706 (Shewana3_2749): ABC-type multidrug transport system, ATPase component; SO1707 (Shewana3_2748): ABC transporter, permease protein, putative.

Biological process: Multidrug resistance
Regulator family: TetR
Regulator locus tag: Shewana3_2751
Regulog: SO1703 - Shewanellaceae
